Relations of Homo sapiens MT1HL1 in Comparative Toxicogenomics Database, through Pathway Commons
Gene-to-gene relations here were derived automatically, often by joining two papers through a shared chemical. They need not mean that one gene acts on the other.

MT1HL1 has its expression controlled by NOG [PMID 27188386].
MT1HL1 is affected by (-)-demecolcine [PMID 23649840]; 17beta-estradiol [PMID 19619570]; 2,3,7,8-tetrachlorodibenzodioxine [PMID 19619570]; Arsenic Trioxide [PMID 15725085, 26705709]; Copper [PMID 20971185]; Vincristine [PMID 23649840]; Zinc deficiency [PMID 16870260]; aflatoxin B1 [PMID 22100608]; avobenzone [PMID 31016361]; bis(2-ethylhexyl) phthalate [PMID 28412506]; cadmium atom [PMID 24376830, 31738976]; cadmium dichloride [PMID 26314618]; dorsomorphin [PMID 27188386]; entinostat [PMID 27188386]; lead diacetate [PMID 22839698]; mercury dibromide [PMID 26272509, 27188386]; methylmercury chloride [PMID 28001369]; motexafin gadolinium [PMID 15867382, 16357179]; nickel atom [PMID 24768652, 25583101]; p-chloromercuribenzoic acid [PMID 26272509, 27188386]; phenylmercury acetate [PMID 26272509, 27188386]; valproic acid [PMID 23179753, 25192806, 26272509, 27188386, 28001369]; zinc acetate [PMID 16357179]; zinc dichloride [PMID 16870260].